MNXR149154: Precorrin-6Y C5,15-methyltransferase (decarboxylating)

Reaction: 2 S-adenosyl-L-homocysteine (MNXM1102167) + CO2 (MNXM13) + 3 H(+) (MNXM1) + precorrin-8X (MNXM728587) = 2 S-adenosyl-L-methionine (MNXM1363767) + precorrin-6B (MNXM729283)
Mass and charge balanced.
Compounds:
- S-adenosyl-L-homocysteine (MNXM1102167; chebi:57856), C14H20N6O5S, charge 0, SMILES NC1=NC=NC2=C1N=CN2[C@@H]1O[C@H](CSCC[C@H]([NH3+])C(=O)[O-])[C@@H](O)[C@H]1O
- CO2 (MNXM13; chebi:16526), CO2, charge 0, SMILES O=C=O
- H(+) (MNXM1; mnx:PROTON), H, charge 1, SMILES [H+]
- precorrin-8X (MNXM728587; chebi:58581), C45H53N4O14, charge -7, SMILES CC1=C(CCC(=O)[O-])C2=N[C@@]1(C)CC1=N/C(=C(/C)C3=N[C@@](C)([C@@H]4N=C(C2C)[C@](C)(CCC(=O)[O-])[C@H]4CC(=O)[O-])[C@@](C)(CC(=O)[O-])[C@@H]3CCC(=O)[O-])[C@@](C)(CC(=O)[O-])[C@@H]1CCC(=O)[O-]
- S-adenosyl-L-methionine (MNXM1363767; chebi:59789), C15H23N6O5S, charge 1, SMILES C[S+](CC[C@H]([NH3+])C(=O)[O-])C[C@H]1O[C@@H](N2C=NC3=C2N=CN=C3N)[C@H](O)[C@@H]1O
- precorrin-6B (MNXM729283; chebi:58532), C44H50N4O16, charge -6, SMILES C[C@@]1(CC(=O)[O-])C2=NC(=C1CCC(=O)[O-])C[C@]1(C)[NH2+]/C(=C\C3=N[C@H]([C@H](CC(=O)[O-])[C@@]3(C)CCC(=O)[O-])[C@]3(C)[NH2+]/C(=C\2)[C@@H](CCC(=O)[O-])[C@]3(C)CC(=O)[O-])C(CCC(=O)[O-])=C1CC(=O)[O-]
EC numbers: 2.1.1.132 (precorrin-6B C(5,15)-methyltransferase (decarboxylating))

The same reaction in each source database:
- BiGG CPC6MT (Precorrin-6Y C5,15-methyltransferase (decarboxylating)): 2 S-Adenosyl-L-homocysteine + CO2 CO2 + H+ + Cobalt-precorrin 8 = 2 S-Adenosyl-L-methionine + Cobalt-dihydro-precorrin 6
- KEGG R05149 (S-adenosyl-L-methionine:1-precorrin-6Y C5,15-methyltransferase (C-12-decarboxylating)): 2 S-Adenosyl-L-methionine + Precorrin 6Y <=> 2 S-Adenosyl-L-homocysteine + Precorrin 8X + CO2
- MetaCyc 2.1.1.132-RXN: 2 S-adenosyl-L-methionine + precorrin-6B => precorrin-8x + 2 S-adenosyl-L-homocysteine + CO2 + H+
- Rhea 17477: precorrin-6B + 2 S-adenosyl-L-methionine = precorrin-8X + 2 S-adenosyl-L-homocysteine + CO2 + 3 H(+)
- ModelSEED rxn03491 (S-Adenosyl-L-methionine:1-precorrin-6Y C5,15-methyltransferase (C-12-decarboxylating); (C-12-decarboxylating); R05149; S-Adenosyl-L-methionine:1-precorrin-6Y C5,15-methyltransferase; S-adenosyl-L-methionine:1-precorrin-6Y C5,15-methyltransferase (C-12-decarboxylating); precorrin-6 methyltransferase; precorrin-6Y C5,15-methyltransferase (decarboxylating); precorrin-6Y methylase): 2 S-Adenosyl-L-methionine + Precorrin 6B = CO2 + 2 S-Adenosyl-homocysteine + 2 H+ + Precorrin 8
